Organism: Pseudomonas aeruginosa PAO1
Location: Cell inner membrane; Multi-pass membrane protein
General function: Involved in phosphotransferase activity, for other substituted phosphate groups
Specific function: This protein catalyzes the committed step to the synthesis of the acidic phospholipids

Reactions:
CDP-DG(16:0/18:1(11Z)) + Glycerol 3-phosphate => Cytidine monophosphate + Hydrogen ion + PGP(16:0/18:1(11Z))
CDP-DG(18:1(11Z)/16:0) + Glycerol 3-phosphate => Cytidine monophosphate + Hydrogen ion + PGP(18:1(11Z)/16:0)
CDP-DG(18:1(11Z)/18:1(11Z)) + Glycerol 3-phosphate => Cytidine monophosphate + Hydrogen ion + PGP(18:1(11Z)/18:1(11Z))
a CDP-diacylglycerol + Glycerol 3-phosphate <=> Cytidine monophosphate + an L-1-phosphatidylglycerol-phosphate + Hydrogen ion

Metabolites:
CDP-1,2-didodecanoylglycerol; CDP-1,2-dihexadec-9-enoylglycerol; CDP-1,2-dihexadecanoylglycerol; CDP-1,2-dioctadec-11-enoylglycerol; CDP-1,2-Dioctadecanoylglycerol; CDP-1,2-ditetradec-7-enoylglycerol; CDP-1,2-ditetradecanoylglycerol; CDP-DG(10:0(3-OH)/10:0); CDP-DG(10:0(3-OH)/12:0(3-OH)); CDP-DG(10:0(3-OH)/12:0); CDP-DG(10:0(3-OH)/15:0cyclo); CDP-DG(10:0(3-OH)/16:0); CDP-DG(10:0(3-OH)/16:1(9Z)); CDP-DG(10:0(3-OH)/17:0cycw7c); CDP-DG(10:0(3-OH)/19:0cycv8c); CDP-DG(10:0(3-OH)/19:iso); CDP-DG(10:0/10:0(3-OH)); CDP-DG(10:0/12:0(3-OH)); CDP-DG(12:0(3-OH)/10:0(3-OH)); CDP-DG(12:0(3-OH)/10:0); CDP-DG(12:0(3-OH)/14:0(3-OH)); CDP-DG(12:0(3-OH)/14:0); CDP-DG(12:0(3-OH)/15:0); CDP-DG(12:0(3-OH)/15:0cyclo); CDP-DG(12:0(3-OH)/17:0cycw7c); CDP-DG(12:0(3-OH)/18:1(9Z)); CDP-DG(12:0(3-OH)/19:0cycv8c); CDP-DG(12:0(3-OH)/19:iso); CDP-DG(12:0/10:0(3-OH)); CDP-DG(12:0/14:0(3-OH)); CDP-DG(12:0/19:iso); CDP-DG(14:0(3-OH)/12:0(3-OH)); CDP-DG(14:0(3-OH)/12:0); CDP-DG(14:0(3-OH)/16:1(9Z)); CDP-DG(14:0(3-OH)/17:0cycw7c); CDP-DG(14:0/12:0(3-OH)); CDP-DG(14:0/16:0); CDP-DG(14:0/17:0cycw7c); CDP-DG(15:0/10:0(3-OH)); CDP-DG(15:0/12:0(3-OH)); CDP-DG(15:0cyclo/10:0(3-OH)); CDP-DG(16:0/10:0(3-OH)); CDP-DG(16:0/14:0(3-OH)); CDP-DG(16:0/16:0); CDP-DG(16:0/16:1(9Z)); CDP-DG(16:1(9Z)/14:0(3-OH)); CDP-DG(16:1(9Z)/16:0); CDP-DG(16:1(9Z)/17:0cycw7c); CDP-DG(17:0cycw7c/10:0(3-OH)); CDP-DG(17:0cycw7c/12:0(3-OH)); CDP-DG(17:0cycw7c/19:iso); CDP-DG(18:1(11Z)/22:6(4Z,7Z,10Z,13Z,16Z,19Z)); CDP-DG(18:1(9Z)/12:0(3-OH)); CDP-DG(18:1(9Z)/18:0); CDP-DG(18:1(9Z)/18:1(9Z)); CDP-DG(18:1(9Z)/19:0cycv8c); CDP-DG(19:0/16:1(9Z)); CDP-DG(19:0/18:1(11Z)); CDP-DG(19:0cycv8c/10:0(3-OH)); CDP-DG(19:0cycv8c/12:0(3-OH)); CDP-DG(19:0cycv8c/14:0); CDP-DG(19:0cycv8c/15:0cyclo); CDP-DG(19:0cycv8c/16:0); CDP-DG(19:0cycv8c/16:1(9Z)); CDP-DG(19:0cycv8c/18:1(9Z)); CDP-DG(19:1(9Z)/16:1(9Z)); CDP-DG(19:1(9Z)/18:1(9Z)); CDP-DG(19:iso/10:0(3-OH)); CDP-DG(19:iso/10:0); CDP-DG(19:iso/12:0(3-OH)); CDP-DG(19:iso/12:0); CDP-DG(19:iso/14:0(3-OH)); CDP-DG(19:iso/14:0); CDP-DG(19:iso/17:0cycw7c); CDP-DG(19:iso/19:0cycv8c); CDP-DG(19:iso/19:iso); Cytidine monophosphate; Cytidine triphosphate; Glycerol 3-phosphate; Hydrogen ion; L-Serine; PGP(10:0(3-OH)/10:0); PGP(10:0(3-OH)/12:0(3-OH)); PGP(10:0(3-OH)/12:0); PGP(10:0(3-OH)/15:0cyclo); PGP(10:0(3-OH)/16:0); PGP(10:0(3-OH)/16:1(9Z)); PGP(10:0(3-OH)/17:0cycw7c); PGP(10:0(3-OH)/19:0cycv8c); PGP(10:0(3-OH)/19:iso); PGP(10:0/10:0(3-OH)); PGP(10:0/12:0(3-OH)); PGP(12:0(3-OH)/10:0(3-OH)); PGP(12:0(3-OH)/10:0); PGP(12:0(3-OH)/14:0(3-OH)); PGP(12:0(3-OH)/14:0); PGP(12:0(3-OH)/15:0); PGP(12:0(3-OH)/15:0cyclo); PGP(12:0(3-OH)/17:0cycw7c); PGP(12:0(3-OH)/18:1(9Z)); PGP(12:0(3-OH)/19:0cycv8c); PGP(12:0(3-OH)/19:iso); PGP(12:0/10:0(3-OH)); PGP(12:0/12:0); PGP(12:0/14:0(3-OH)); PGP(12:0/19:iso); PGP(14:0(3-OH)/12:0(3-OH)); PGP(14:0(3-OH)/12:0); PGP(14:0(3-OH)/16:1(9Z)); PGP(14:0(3-OH)/17:0cycw7c); PGP(14:0/12:0(3-OH)); PGP(14:0/14:0); PGP(14:0/16:0); PGP(14:0/17:0cycw7c); PGP(14:1(7Z)/14:1(7Z)); PGP(15:0/10:0(3-OH)); PGP(15:0/12:0(3-OH)); PGP(15:0cyclo/10:0(3-OH)); PGP(16:0/10:0(3-OH)); PGP(16:0/14:0(3-OH)); PGP(16:0/16:0); PGP(16:0/16:1(9Z)); PGP(16:0/18:0); PGP(16:0/18:1(11Z)); PGP(16:1(9Z)/14:0(3-OH)); PGP(16:1(9Z)/16:0); PGP(16:1(9Z)/16:1(9Z)); PGP(16:1(9Z)/17:0cycw7c); PGP(17:0cycw7c/10:0(3-OH)); PGP(17:0cycw7c/12:0(3-OH)); PGP(17:0cycw7c/19:iso); PGP(18:0/18:0); PGP(18:1(11Z)/18:1(11Z)); PGP(18:1(9Z)/12:0(3-OH)); PGP(18:1(9Z)/18:1(9Z)); PGP(18:1(9Z)/19:0cycv8c); PGP(18:2(9Z,12Z)/18:2(9Z,12Z)); PGP(19:0/16:1(9Z)); PGP(19:0/18:1(11Z)); PGP(19:0cycv8c/10:0(3-OH)); PGP(19:0cycv8c/12:0(3-OH)); PGP(19:0cycv8c/14:0); PGP(19:0cycv8c/15:0cyclo); PGP(19:0cycv8c/16:0); PGP(19:0cycv8c/16:1(9Z)); PGP(19:0cycv8c/18:1(9Z)); PGP(19:1(9Z)/16:1(9Z)); PGP(19:iso/10:0(3-OH)); PGP(19:iso/10:0); PGP(19:iso/12:0(3-OH)); PGP(19:iso/12:0); PGP(19:iso/14:0(3-OH)); PGP(19:iso/14:0); PGP(19:iso/17:0cycw7c); PGP(19:iso/19:0cycv8c); PGP(19:iso/19:iso); Phosphatidylglycerophosphate; PS(18:0/14:0); Sn-Glycerol-1-phosphate

Gene Ontology:
Component: cell part; integral to membrane; intrinsic to membrane; membrane; membrane part
Function: catalytic activity; CDP-alcohol phosphatidyltransferase activity; CDP-diacylglycerol-glycerol-3-phosphate 3-phosphatidyltransferase activity; phosphotransferase activity, for other substituted phosphate groups; transferase activity; transferase activity, transferring phosphorus-containing groups
Process: metabolic process; organophosphate metabolic process; phospholipid biosynthetic process; phospholipid metabolic process

Protein: CDP-diacylglycerol--glycerol-3-phosphate 3-phosphatidyltransferase (pgsA, PA2584); also called Phosphatidylglycerophosphate synthase, PGP synthase